Candidate Homo sapiens genes, from OCR of the figure and alias matching: FBP1, TPI1, PGK1, ENO1, AOX1, ACO1, MDH1
Candidate Mus musculus genes, from OCR of the figure and alias matching: Fbp1, Tpi1, Pgk1, Eno1, Aox1, Aco1, Mdh1

Caption: Global view on the intracellular proteome profile change in P. pastoris X-33 during secretory insulin precursor production (after shift from glycerol batch to methanol fed-batch). The red arrows (↑) indicate an increasing and the green arrows (↓) a decreasing amount of functional proteins in the methanol fed-batch phase. An orange dash (−) indicates no significant change. One arrow indicates small (log2 change 0.6-1), two arrows strong (log2 change 1–4) and three arrows very strong changes (log2 change > 4). The arrows correspond to the average of log2 fold changes of proteins from each functional group. The position of the arrows is according to the proteins location in the cell. Only the most prominent proteins from each functional group are indicated. The complete list of all identified proteins and the corresponding values of log2 changes are given in the Additional file : Tables S1 and S2, respectively. Abbreviations: TCA, tricarboxylic acid cycle; PPP, pentose phosphate pathway; ERAD, endoplasmic reticulum associated degradation; UPR, unfolded protein response; P, peroxisome; R, ribosome; ER, endoplasmic reticulum; V, vesicle; M, mitochondria; N, nucleus; G, Golgi complex. Protein/gene abbreviations are given in the Additional file : Table S1.
Paper: Decrease of UPR- and ERAD-related proteins in Pichia pastoris during methanol-induced secretory insulin precursor production in controlled fed-batch cultures. Ana Letícia Vanz, et al. Microb Cell Fact. 2014;13:23-23. PMC3930904, F1
Pathway figure: Global view on the intracellular proteome profile change in P
